activin receptor signaling pathway via Actbeta-babo/put (D.mel)
Organism: Drosophila melanogaster
Type: Gene Ontology causal activity model
Gene products: Actbeta, Med, Smox, babo, put

Steps, upstream to downstream:
1. cytokine activity, enabled by Actbeta [biological aspect of ancestor: GO_REF:0000033]
   occurs in: extracellular region [GO_REF:0000033]
   part of: activin receptor signaling pathway [PMID 10320478]
   directly positively regulates (+) step 2 (put activin receptor activity) [direct assay: PMID 10320478]
2. activin receptor activity, enabled by put [direct assay: PMID 10320478]
   input: Actbeta [PMID 10320478]
   part of: activin receptor signaling pathway [PMID 10320478]; activin receptor signaling pathway [PMID 8289834]
   directly positively regulates (+) step 3 (babo activin receptor activity) [author statement supported by traceable reference: PMID 28130362]
3. activin receptor activity, enabled by babo [direct assay: PMID 10320478]
   input: Actbeta [PMID 10320478]
   occurs in: plasma membrane [PMID 26896675]
   part of: activin receptor signaling pathway [PMID 10320478]
   directly positively regulates (+) step 4 (Smox co-SMAD binding) [author statement supported by traceable reference: PMID 28130362]
4. co-SMAD binding, enabled by Smox [author statement supported by traceable reference: PMID 28130362]
   part of: activin receptor signaling pathway [PMID 9887103]
   directly positively regulates (+) step 6 (Smox DNA-binding transcription factor activity, RNA polymerase II-specific) [author statement supported by traceable reference: PMID 28130362]; step 5 (Med DNA-binding transcription activator activity, RNA polymerase II-specific) [author statement supported by traceable reference: PMID 28130362]
5. DNA-binding transcription activator activity, RNA polymerase II-specific, enabled by Med [direct assay: FB:FBrf0209559, FB:FBrf0254546, PMID 20010841, PMID 36029115]
   occurs in: nucleus [FB:FBrf0102615, PMID 9502733]
   part of: activin receptor signaling pathway [FB:FBrf0108165, PMID 10320478]
6. DNA-binding transcription factor activity, RNA polymerase II-specific, enabled by Smox [biological aspect of ancestor: GO_REF:0000033]
   occurs in: nucleus [PMID 28315837]
   part of: activin receptor signaling pathway [PMID 10320478]